Organism: Homo sapiens
EC: 2.8.2.8
Specific function: Essential bifunctional enzyme that catalyzes both the N-deacetylation and the N-sulfation of glucosamine (GlcNAc) of the glycosaminoglycan in heparan sulfate. Modifies the GlcNAc-GlcA disaccharide repeating sugar backbone to make N-sulfated heparosan, a prerequisite substrate for later modifications in heparin biosynthesis. Has low deacetylase activity but high sulfotransferase activity (By similarity).

Reactions
Phosphoadenosine phosphosulfate + [heparan sulfate]-glucosamine = Adenosine 3',5'-diphosphate + [heparan sulfate]-N-sulfoglucosamine (experimental data)

Pathways
Glycosaminoglycan biosynthesis - heparan sulfate / heparin (map00534); heparan sulfate biosynthesis; heparin biosynthesis

Associated metabolites
Phosphoadenosine phosphosulfate; Adenosine 3',5'-diphosphate

Gene Ontology
Biological process: heparan sulfate proteoglycan biosynthetic process; heparin biosynthetic process
Cellular component: integral to membrane; Golgi membrane
Molecular function: deacetylase activity; [heparan sulfate]-glucosamine N-sulfotransferase activity

Protein: Bifunctional heparan sulfate N-deacetylase/N-sulfotransferase 4 (gene NDST4, UniProt Q9H3R1, HMDBP11856, locus 4q26); also called Glucosaminyl N-deacetylase/N-sulfotransferase 4, N-heparan sulfate sulfotransferase 4, NDST-4, N-HSST 4